Organism: Streptococcus thermophilus (strain CNRZ 1066)

Sub-pathway: L-tryptophan from chorismate
Step 2 of 5: Anthranilate phosphoribosyltransferase, gene trpD (str1591), UniProt Q5LYI4, EC 2.4.2.18
  N-(5-phospho-beta-D-ribosyl)anthranilate + diphosphate = 5-phospho-alpha-D-ribose 1-diphosphate + anthranilate [RHEA:11768]
  Cofactors: Mg(2+)
  Function: Catalyzes the transfer of the phosphoribosyl group of 5-phosphorylribose-1-pyrophosphate (PRPP) to anthranilate to yield N-(5'-phosphoribosyl)-anthranilate (PRA).
  Evidence for the pathway: by sequence model
Step 4 of 5: Indole-3-glycerol phosphate synthase, gene trpC (str1590), UniProt Q5LYI5, EC 4.1.1.48
  1-(2-carboxyphenylamino)-1-deoxy-D-ribulose 5-phosphate + H(+) = (1S,2R)-1-C-(indol-3-yl)glycerol 3-phosphate + CO2 + H2O [RHEA:23476]
  Evidence for the pathway: by sequence model
Step 5 of 5: Tryptophan synthase alpha chain, gene trpA (str1587), UniProt Q5LYI8, EC 4.2.1.20
  (1S,2R)-1-C-(indol-3-yl)glycerol 3-phosphate + L-serine = D-glyceraldehyde 3-phosphate + L-tryptophan + H2O [RHEA:10532]
  Evidence for the pathway: by sequence model
Step 5 of 5: Tryptophan synthase beta chain, gene trpB (str1588), UniProt Q5LYI7, EC 4.2.1.20
  (1S,2R)-1-C-(indol-3-yl)glycerol 3-phosphate + L-serine = D-glyceraldehyde 3-phosphate + L-tryptophan + H2O [RHEA:10532]
  Cofactors: pyridoxal 5'-phosphate
  Function: The beta subunit is responsible for the synthesis of L-tryptophan from indole and L-serine.
  Evidence for the pathway: by sequence model

Pathway: L-tryptophan biosynthesis (amino-acid biosynthesis) in Streptococcus thermophilus (strain CNRZ 1066).
